39 reactions in ModelSEED biochemistry, ordered through shared intermediates.

1. 1,2-Benzenediol:oxygen oxidoreductase (rxn00024): O2 + 2 L-Tyrosine => 2 L-Dopa. EC 1.10.3.1
2. 3,4-dihydroxy-L-phenylalanine:oxygen oxidoreductase (rxn00036): O2 + 2 L-Dopa => 2 H2O + 2 Dopaquinone. EC 1.10.3.1
3. R02962 (rxn11972): Dopaquinone => H+ + Leucodopachrome
4. UDP-glucose:2,3-dihydro-5,6-dihydroxyindole-2-carboxylate 5-O-beta-D-glucosyltransferase (rxn14249): UDP-glucose + Leucodopachrome => UDP + H+ + cyclo-Dopa 5-O-glucoside. EC 2.4.1.-; dG'0 -18.4 +/- 0.5 kcal/mol (eQuilibrator)
5. UDP-glucuronate:cyclo-DOPA-5-O-glucoside 2'-O-beta-D-glucuronosyltransferase (rxn14206): UDPglucuronate + cyclo-Dopa 5-O-glucoside <=> UDP + H+ + cyclo-Dopa-glucuronylglucoside. EC 2.4.1.-; dG'0 -0.9 +/- 0.6 kcal/mol (eQuilibrator)
6. R08818 (rxn15801): H+ + Betalamic acid + cyclo-Dopa-glucuronylglucoside <=> H2O + Amaranthin
7. 1-O-feruloyl-beta-D-glucose:amaranthin feruloyltransferase (rxn14335): Amaranthin + 1-Feruloyl-D-glucose <=> D-Glucose + Celosianin II. EC 2.3.1.-; dG'0 -0.2 +/- 0.3 kcal/mol (eQuilibrator)
8. 1-O-feruloyl-beta-D-glucose:amaranthin feruloyltransferase (rxn15802): Amaranthin + 1-Feruloyl-D-glucose <=> beta-D-Glucose + Celosianin II. EC 2.3.1.-; dG'0 -0.0 +/- 0.0 kcal/mol (eQuilibrator)
9. RXN-8492.c (rxn24960): Amaranthin + 1-O-coumaroyl-beta-D-glucose <=> beta-D-Glucose + 4-coumaroylamaranthin. EC 2.3.1.-; dG'0 -0.0 +/- 0.0 kcal/mol (eQuilibrator)
10. unnamed reaction (rxn47641): Amaranthin + 1-O-coumaroyl-beta-D-glucose <=> D-Glucose + 4-coumaroylamaranthin. dG'0 -0.2 +/- 0.3 kcal/mol (eQuilibrator)
11. L-tyrosine monooxygenase (rxn24119): O2 + L-Tyrosine => L-Dopa
12. 3,4-Dihydroxy-L-phenylalanine:oxygen 4,5-oxidoreductase (recyclizing) (rxn01494): O2 + L-Dopa => H+ + 4-(L-Alanin-3-yl)-2-hydroxy-cis,cis-muconate 6-semialdehyde. EC 1.13.11.-, 1.13.11.29
13. R08837 (rxn15815): 4-(L-Alanin-3-yl)-2-hydroxy-cis,cis-muconate 6-semialdehyde => H2O + Betalamic acid
14. R08820 (rxn15804): H+ + Betalamic acid + cyclo-Dopa 5-O-glucoside <=> H2O + Betanin
15. tyrosine 3-monooxygenase (rxn27400): O2 + L-Tyrosine + TETRA-H-BIOPTERIN => L-Dopa + 4alpha-hydroxy-5,6,7,8-tetrahydrobiopterin. EC 1.14.16.2
16. 3,4-Dihydroxy-L-phenylalanine carboxy-lyase (rxn01499): H+ + L-Dopa => CO2 + Dopamine. EC 4.1.1.25, 4.1.1.28
17. S-Adenosyl-L-methionine:catechol O-methyltransferase (rxn02994): S-Adenosyl-L-methionine + Dopamine <=> S-Adenosyl-homocysteine + H+ + 3-Methoxytyramine. EC 2.1.1.6
18. R08831 (rxn15811): 3-Methoxytyramine + Betalamic acid <=> H2O + 3-Methoxytyramine-betaxanthin
19. unnamed reaction (rxn47244): O2 + L-Tyrosine + Tetrahydrobiopterin => L-Dopa + 4alpha-hydroxy-5,6,7,8-tetrahydrobiopterin. EC 1.14.16.2
20. R08827 (rxn15809): L-Dopa + Betalamic acid <=> H2O + Dopaxanthin
21. dopaxanthin:oxygen oxidoreductase (rxn14223): O2 + 2 Dopaxanthin => 2 H2O + 2 Dopaxanthin quinone. EC 1.10.3.-
22. R08829 (rxn15810): Dopaxanthin quinone => Betanidin
23. UDP-glucose:betanidin 6-O-beta-D-glucosyltransferase (rxn13960): UDP-glucose + Betanidin => UDP + H+ + Gomphrenin-I. EC 2.4.1.-; dG'0 -18.3 +/- 0.5 kcal/mol (eQuilibrator)
24. dopamine:oxygen oxidoreductase (rxn13968): O2 + 2 Dopamine => 2 H2O + 2 Dopamine quinone. EC 1.10.3.-
25. R08833 (rxn15812): Dopamine quinone => H+ + 5,6-Indolinediol
26. R08834 (rxn15813): H+ + Betalamic acid + 5,6-Indolinediol <=> H2O + 2-Descarboxy-betanidin
27. UDP-glucose:betanidin 5-O-beta-D-glucosyltransferase (rxn14075): UDP-glucose + Betanidin => UDP + H+ + Betanin. EC 2.4.1.-; dG'0 -18.4 +/- 0.5 kcal/mol (eQuilibrator)
28. R08821 (rxn15805): H+ + Leucodopachrome + Betalamic acid <=> H2O + Betanidin
29. RXN-8479.c (rxn24956): Betanidin + UDP-GLUCOSE => UDP + H+ + Betanin. EC 2.4.1.-; dG'0 -19.0 +/- 0.4 kcal/mol (eQuilibrator)
30. R08825 (rxn15808): L-Tyrosine + Betalamic acid <=> H2O + Portulacaxanthin II
31. RXN-8488.c (rxn24959): O2 + L-Ascorbate + H+ + Portulacaxanthin II => H2O + Dehydroascorbate + Dopaxanthin. EC 1.14.18.-
32. unnamed reaction (rxn43607): H2O + Dopaxanthin => O2 + L-Ascorbate + H+ + Portulacaxanthin II
33. R08835 (rxn15814): Dopamine + Betalamic acid <=> H2O + Miraxanthin-V
34. L-dopa oxidase (rxn23352): O2 + L-Dopa => H2O + Dopaquinone. EC 1.10.3.-
35. RXN-8480.c (rxn24957): Betanidin + UDP-GLUCOSE => UDP + H+ + Gomphrenin-I. EC 2.4.1.-; dG'0 -19.0 +/- 0.4 kcal/mol (eQuilibrator)
36. RXN-8481.c (rxn24958): Leucodopachrome + UDP-GLUCOSE => UDP + H+ + cyclo-Dopa 5-O-glucoside. EC 2.4.1.-; dG'0 -19.1 +/- 0.4 kcal/mol (eQuilibrator)
37. RXN-8623.c (rxn25041): O2 + 2 H+ + Dopamine => 2 H2O + Dopamine quinone. EC 1.10.3.-
38. unnamed reaction (rxn45660): Dopamine quinone + Donor-H2 <=> H+ + 5,6-Indolinediol + Acceptor
39. unnamed reaction (rxn41209): H+ + Betalamic acid + 5,6-Indolinediol + Acceptor <=> H2O + 2-Descarboxy-betanidin + Donor-H2

The MetaCyc pathway above is superpathway of betalain biosynthesis.
Classes: Alkaloid Biosynthesis; Nitrogen-Containing Secondary Compound Biosynthesis; Secondary Metabolite Biosynthesis
Contains: amaranthin biosynthesis; betacyanin biosynthesis; betacyanin biosynthesis (via dopamine); betalamic acid biosynthesis; betaxanthin biosynthesis; betaxanthin biosynthesis (via dopamine); betaxanthin biosynthesis (via dopaxanthin)